MNXR169039: reaction in the MetaNetX namespace

Reaction: (9Z)-octadecenoate (MNXM1364393) + H(+) (MNXM1) + 1-(9Z-octadecenoyl)-sn-glycero-3-phospho-L-serine (MNXM32944) = 1,2-di-(9Z)-octadecenoyl-sn-glycero-3-phospho-L-serine (MNXM32173) + H2O (WATER)
Mass and charge balanced.

The same reaction in each source database:
- Rhea 47328: 1,2-di-(9Z)-octadecenoyl-sn-glycero-3-phospho-L-serine + H2O = 1-(9Z-octadecenoyl)-sn-glycero-3-phospho-L-serine + (9Z)-octadecenoate + H(+)
